Activation, AhR leads to Induction, Upregulation of glucuronyltransferase activity
Key event relationship 2883, AOP-Wiki
Upstream event: Activation, AhR
Downstream event: Induction, Upregulation of glucuronyltransferase activity

Part of:
- AhR activation in the liver leading to Subsequent Adverse Neurodevelopmental Outcomes in Mammals (AOP 458)